Pathway figure: Brothers and Sisters: Molecular insights into arterial-venous heterogeneity
Paper: Brothers and Sisters: Molecular insights into arterial-venous heterogeneity. Julius Aitsebaomo, et al. Circ Res. ;103(9):929-939. PMC2760069, F1
Automatic matches of the figure's words to Danio rerio gene names (unchecked): flt4, dab2, hey2, hey1, sox18, sox7
Automatic matches of the figure's words to Homo sapiens gene names (unchecked): NRP1, FOXC1, FOXC2, FLT4, DAB2, NRP2, NOTCH1, EPHB4, HEY2, HEY1, SOX18, SOX7
Automatic matches of the figure's words to Mus musculus gene names (unchecked): Nrp1, Foxc1, Foxc2, Flt4, Dab2, Nrp2, Notch1, Ephb4, Hey2, Hey1, Sox18, Sox7

Caption: In response to sonic hedgehog secreted by the notochord, VEGF is secreted by adjacent somite leading to arterialization of the dorsal aorta. VEGF up-regulates Notch pathway including Notch-1 and its ligand, Delta-like-4 in nearby endothelial cells through activity of the transcription factors Foxc1 and Foxc2. Subsequently, there is expression of gridlock (in zebrafish) and hesr1/hesr2 (in mice) which, in addition to the synergistic action of Sox7 and Sox18 leads to arterial specification presumably via EphrinB2 activation. In the cardinal vein, COUP-TFII is required for strong expression of EphB4 and venous differentiation.
